# Essential thrombocythemia
KEGG disease H01612
Also called: Essential thrombocytosis; Thrombocythemia
Category: Hematologic disease

Essential thrombocythemia (ET) is one of the myeloproliferative neoplasms (MPNs), a group of clonal stem cell disorders with similarities at the phenotypic and molecular level. ET is characterized by an isolated thrombocytosis and overlaps clinically with polycythemia vera and primary myelofibrosis (PMF). The V617F mutation in the tyrosine pseudokinase region of the JAK2 gene is found in 50 - 60% of ET patients. This mutation produces an increased tyrosine kinase activity of JAK2, resulting in uncontrolled cellular growth in the hematopoietic compartment. Calreticulin (CALR) or myeloproliferative leukemia virus oncogene (MPL) mutations occur in approximately 25%, and 3% of ET patients, respectively.

[Genes]
(THCYT1) THPO (thrombopoietin)
(THCYT1) SH2B3 (SH2B adaptor protein 3)
(THCYT1) CALR (calreticulin)
(THCYT2) MPL (MPL proto-oncogene, thrombopoietin receptor)
(THCYT3) JAK2 (Janus kinase 2)

[Pathways]
JAK-STAT signaling pathway (hsa04630)

[Networks]
JAK-STAT signaling (nt06518)
Efferocytosis (nt06535)

[Drugs]
Pemigatinib (FGFR1 rearrangement)

[Classification]
Human diseases in ICD-11 classification > 03 Diseases of the blood or blood-forming organs > Coagulation defects, purpura or other haemorrhagic or related conditions > 3B63  Thrombocytosis
Pathway-based classification of diseases > Signal transduction > nt06518  JAK-STAT signaling
Pathway-based classification of diseases > Cellular processes > nt06535  Efferocytosis

[Cross-references]
ICD-11: 3B63
MeSH: D013920
OMIM: 187950 601977 614521

[References]
Tefferi A and Barbui T. Polycythemia vera and essential thrombocythemia: 2015 update on diagnosis, risk-stratification and management. Am J Hematol 90:162-73 (2015) PMID:25611051 [CALR, MPL, JAK2]
Birgegard G. Pharmacological management of essential thrombocythemia. Expert Opin Pharmacother 14:1295-306 (2013) PMID:23668666 [description, gene, drug]
Cervantes F. Management of essential thrombocythemia. Hematology Am Soc Hematol Educ Program 2011:215-21 (2011) PMID:22160037 [gene, drug]
Wiestner A et al. An activating splice donor mutation in the thrombopoietin gene causes hereditary thrombocythaemia. Nat Genet 18:49-52 (1998) PMID:9425899 [THPO]
Oh ST et al. Novel mutations in the inhibitory adaptor protein LNK drive JAK-STAT signaling in patients with myeloproliferative neoplasms. Blood 116:988-92 (2010) PMID:20404132 [SH2B3]
